Pathway figure: Involvement of ERK-Nrf-2 Signaling in Ionizing Radiation Induced Cell Death in Normal and Tumor Cells
Paper: Involvement of ERK-Nrf-2 Signaling in Ionizing Radiation Induced Cell Death in Normal and Tumor Cells. Raghavendra S. Patwardhan, et al. PLoS One. 2013;8(6):e65929. PMC3679038, F7
Automatic matches of the figure's words to Homo sapiens gene names (unchecked): CUL3, MAFK, GCLC, KEAP1
Automatic matches of the figure's words to Mus musculus gene names (unchecked): El4, Nfe2l2, Cul3, Mafk, 106821731, Gclc, Keap1

Caption: . Schematic representation showing the involvement of ERK-Nrf-2 signaling pathway in radioresistance of EL-4 cells.
